SHE (Homo sapiens): relations recorded in Comparative Toxicogenomics Database
Pathway Commons computed the links between genes from records about chemicals. Many just mean that two genes share a chemical or a treatment in the cited papers.

SHE has its expression controlled by NOG [PMID 27188386].
SHE is affected by 5-aza-2'-deoxycytidine [PMID 23300844]; CGP 52608 [PMID 28238834]; aflatoxin B1 [PMID 30157460]; all-trans-retinoic acid [PMID 21934132]; calcitriol [PMID 16002434, 26485663]; cisplatin [PMID 23300844]; dorsomorphin [PMID 27188386]; entinostat [PMID 26272509, 27188386]; trichostatin A [PMID 24935251]; valproic acid [PMID 23179753, 24935251, 29154799].
SHE is in a complex with RORA.